6-diazo-5-oxo-L-norleucine biosynthesis

Organisms with evidence: not recorded in this copy
Source: MetaCyc
The source copy stores no step order; order and directions below are inferred from shared metabolites.

Identifier: PWY-8297
Pathway class: Antibiotic Biosynthesis
Expected taxonomic range: Bacteria

Reactions in order:
1. L-lysine + oxygen + a reduced unknown electron carrier => 5-hydroxy-L-lysine + H2O + an oxidized unknown electron carrier (RXN-22526)
   enzyme: lysine 5-monooxygenase, gene not recorded
2. 5-hydroxy-L-lysine + NAD+ => 5-oxo-L-lysine + NADH + H+ (EC 1.1.1.-; RXN-22525)
   enzyme: 5-hydroxy-L-lysine 5-dehydrogenase, gene not recorded
3. nitrite + 5-oxo-L-lysine => 6-diazo-5-oxo-L-norleucine + 2 H2O (RXN-22524)
   enzyme: 5-oxo-L-lysine diazotase, gene not recorded
